CG15093, CG15093 gene product from transcript CG15093-RB (Drosophila melanogaster)

Lipid-related gene in the LIPID MAPS Proteome Database (LMP009114). Gene ID 37166. UniProt Q9V8M5.

Synonyms: CG 15093; CT34968; Dmel\CG15093
Alternate names: 3-hydroxyisobutyrate dehydrogenase; CG15093; CG15093-PA; CG15093-PB; CG15093-PE
Map Location: 55F2-55F2
EC Number: 1.1.1.31
Catalytic Activity: 3-hydroxy-2-methylpropanoate + NAD(+) = 2- methyl-3-oxopropanoate + NADH.
Pathway: Amino-acid degradation; L-valine degradation.
Similarity: Belongs to the 3-hydroxyisobutyrate dehydrogenase family. {ECO:0000305}.
Subcellular Location: Mitochondrion {ECO:0000250}.
KEGG pathways: Carbon metabolism; Pentose phosphate pathway
GO function: 3-hydroxyisobutyrate dehydrogenase activity (IEA); NAD binding (IEA); phosphogluconate dehydrogenase (decarboxylating) activity (IEA)
GO process: pentose-phosphate shunt (IEA); valine catabolic process (IEA)
GO component: lipid particle (IDA); mitochondrion (IDA)
Domains: 3-hydroxyisobutyrate dehydrogenase; 3-hydroxyisobutyrate dehydrogenase-related, conserved site; 6-phosphogluconate dehydrogenase, C-terminal-like; 6-phosphogluconate dehydrogenase, NADP-binding; Dehydrogenase, multihelical; Hydroxy monocarboxylic acid anion dehydrogenase, HIBADH-type; NAD(P)-binding domain; NADP-dependent 3-hydroxyisobutyrate dehydrogenase, NAD-binding domain